MNXR136532: rbs_533

Reaction: D-alanine (MNXM1105731) + 2-oxoglutarate (MNXM1368744) = pyruvate (MNXM23) + L-glutamate (MNXM741173)
Mass and charge balanced.
Compounds:
- D-alanine (MNXM1105731; chebi:57416), C3H7NO2, charge 0, SMILES C[C@@H]([NH3+])C(=O)[O-]
- 2-oxoglutarate (MNXM1368744; chebi:16810), C5H4O5, charge -2, SMILES O=C([O-])CCC(=O)C(=O)[O-]
- pyruvate (MNXM23; chebi:15361), C3H3O3, charge -1, SMILES CC(=O)C(=O)[O-]
- L-glutamate (MNXM741173; chebi:29985), C5H8NO4, charge -1, SMILES [NH3+][C@@H](CCC(=O)[O-])C(=O)[O-]

The same reaction in each source database:
- ModelSEED rxn11174 (rbs_533): Pyruvate + L-Glutamate = 2-Oxoglutarate + D-Alanine
